Biosynthesis of Varsorubin B2a, Varsorubin B1 in Streptomyces varsoviensis NRRL B-3589

Organism: Streptomyces varsoviensis NRRL B-3589 (NCBI taxon 67373)
Biosynthetic class: ribosomal, RiPP (RiPP type Atropopeptide; precursor peptide svaA2, core WYQWL)
Locus: JOFN01000055.1, positions 9444-10656. Evidence linking the locus to the compound: Heterologous expression [doi:10.1101/2023.11.03.565440]
Annotation: completeness complete, quality high, entry retired (validation failed).

Compounds
Varsorubin B2a: also called Varsitalin B2a; C42H48N8O8, 792.3595 Da; class Macrocyclic; SMILES [H][C@](CC(C)C)(NC(=O)[C@@]1([H])CC2=C(NC3=C2C=CC=C3)C2=CC3=C(NC=C3C[C@@]([H])(N)C(=O)N[C@]([H])(Cc3ccc(O)cc3)C(=O)N[C@]([H])(CCC(N)=O)C(=O)N1)C=C2)C(O)=O; structure evidence: NMR [doi:10.1101/2023.11.03.565440]
Varsorubin B1: also called Varsitalin B2a; C42H46N8O8, 790.8780 Da; class Macrocyclic; moieties Non-canonical atropisomerism; SMILES [H][C@](CC(C)C)(NC(=O)[C@@]1([H])C[C@]23[C@H](NC4=C2C=CC=C4)N1C(=O)[C@@]([H])(CCC(N)=O)NC(=O)[C@@]1([H])Cc2ccc(O)c(c2)N2C=C(C[C@@]([H])(N)C(=O)N1)C1=C2C=CC3=C1)C(O)=O; structure evidence: NMR [doi:10.1101/2023.11.03.565440]

Annotated genes
svaA2: precursor

References: doi:10.1101/2023.11.03.565440